# NRF1 (nuclear respiratory factor 1)

Organism: Homo sapiens
Source: PhosphoSitePlus regulatory sites

Modified sites with a known effect (4):
- S102 phosphorylation: HVFESNPsIRKRQQT | domain Nrf1_DNA-bind | function: molecular association, regulation | process: cell cycle regulation; transcription, altered | other binding: DNA (disrupted) | note: meiotic regulation | PMID 31350280
- S136 phosphorylation: QAIVLCIsPSKPNPV | domain Nrf1_DNA-bind | function: molecular association, regulation | process: cell cycle regulation; transcription, altered | other binding: DNA (disrupted) | note: meiotic regulation | PMID 31350280
- K230 ubiquitylation: GWGKESCkPIWWPED | function: protein degradation | process: carcinogenesis, induced; cell growth, induced; transcription, altered | note: under hypoxia | PMID 30833558
- T259 phosphorylation: QKQRVSWtQALRTIV | domain Nrf1_DNA-bind | function: molecular association, regulation; intracellular localization | process: signaling pathway regulation | protein binding: NRF1 (induced) | PMID 30642892

Protein type: DNA-binding; Transcription factor
UniProt: Q16656
